Inosine + Orthophosphate = Hypoxanthine + D-Ribose 1-phosphate ( Purine nucleotides and Nucleosides metabolism )
Source: INOH, through Pathway Commons. Organism: Homo sapiens.
Genes (1): PNP
Small molecules (4): D-Ribose 1-phosphate; Orthophosphate; hypoxanthine; inosine
These relations were computed from reaction records, so a cited paper may support only one of the underlying steps. Where INOH names a whole class, such as kinases, every member is listed, tested or not.

Network:
- D-Ribose 1-phosphate is consumed under control of PNP.
- hypoxanthine is consumed under control of PNP [PMID 6087295, 9305963, 14706628].
- inosine is consumed under control of PNP [PMID 114517, 1384322, 2104852, 3029074, 6087295, 6771276 and 2 more].
- D-Ribose 1-phosphate is used to produce inosine.
- hypoxanthine is used to produce inosine [PMID 2104852, 3029074, 6087295, 6771276, 9305963, 14706628].
- inosine is used to produce D-Ribose 1-phosphate; hypoxanthine [PMID 2104852, 3029074, 6087295, 6771276, 9305963, 14706628].
- PNP controls production of D-Ribose 1-phosphate; hypoxanthine [PMID 114517, 2104852, 3029074, 6087295, 6771276, 9305963 and 2 more]; inosine [PMID 6087295, 9305963, 14706628].
- D-Ribose 1-phosphate reacts with hypoxanthine.
- Orthophosphate reacts with inosine.